Amine and polyamine degradation in Heliotropium indicum (Indian heliotrope)

Class: Amine and polyamine degradation

Member: Homospermidine oxidase, gene HSO, UniProt A0A8T9EMC0, EC 1.4.3.27, 1.4.3.21, 1.4.3.22, 1.5.3.14, 1.4.3.10, 1.5.3.16
  a primary methyl amine + O2 + H2O => an aldehyde + H2O2 + NH4(+) [RHEA:16153] PMID:35212762
  sym-homospermidine + 2 O2 + H2O => 1-formylpyrrolizidine + 2 H2O2 + 2 NH4(+) [RHEA:77907] PMID:35212762
  sym-homospermidine + O2 => N-(4-aminobutylpyrrolinium) ion + H2O2 + NH4(+) [RHEA:77923] PMID:35212762
  N-(4-aminobutylpyrrolinium) ion + O2 + H2O => N-(4-oxobutylpyrrolinium) ion + H2O2 + NH4(+) [RHEA:77927] PMID:35212762
  cadaverine + O2 + H2O => 5-aminopentanal + H2O2 + NH4(+) [RHEA:69132] PMID:35212762
  histamine + O2 + H2O => imidazole-4-acetaldehyde + H2O2 + NH4(+) [RHEA:25625] PMID:35212762
  spermidine + O2 + H2O => 4-aminobutanal + propane-1,3-diamine + H2O2 [RHEA:25820] PMID:35212762
  spermine + O2 + H2O => 3-aminopropanal + spermidine + H2O2 [RHEA:25804] PMID:35212762
  putrescine + O2 + H2O => 4-aminobutanal + H2O2 + NH4(+) [RHEA:18273] PMID:35212762
  Cofactors: Cu cation, Zn(2+), L-topaquinone residue, Mn(2+)
  Regulation: Inhibited by 2- hydroxyethylhydrazine.
  Location: Secreted, extracellular space, apoplast
  Evidence for the pathway: experimental (PMID:35212762)
